Transcription factor: RBCK1 (RANBP2-type and C3HC4-type zinc finger containing 1)
Species: Homo sapiens
Database: CollecTRI
Content: signed transcription factor to target gene interactions collected from curated and text-mined resources

Activated targets (2):
- CCNB1 (cyclin B1): GOA; PMID 20103625
- ESRRA (estrogen related receptor alpha): GOA; PMID 20103625
